EC 2.7.11.25: mitogen-activated protein kinase kinase kinase (BRENDA) (part 4 of 6)

Protein in Arabidopsis thaliana: gene YDA [Bergmann 2004]; MEKK1 (Q39008) (Col ecotype) [Ichimura 2006]; Col-0 ecotype [Nakagami 2006]; ecotype Columbia [Miao 2007]; Columbia ecotype [Suarez-Rodriguez 2007]; RAF11 (F4HVH9), RAF10 (F4K645) [Lee 2015]; MEKK2 (O81472), MEKK1 (Q39008) [Kong 2012]
Natural substrates and products in Arabidopsis thaliana: stomatal development and pattern is controlled by YODA [Bergmann 2004]; ATP + MKK1 -> ADP + phosphorylated MKK1 [Kong 2012]; ATP + MKK2 -> ADP + phosphorylated MKK2 [Kong 2012]; MKK1 and MKK2 interact with MEKK1 and MPK4 in vivo, and activation of MPK4 by flg22 requires MEKK1 as well as MKK1 and MKK2, suggesting that MEKK1, MKK1/MKK2, and MPK4 form a MAPK cascade to negatively regulate plant immune responses [Kong 2012]
Substrates and products in Arabidopsis thaliana: ATP + MPK4 -> ADP + phosphorylated MPK4 (MEKK1 is essential for MPK4 activation by flg22) [Ichimura 2006]; ATP + myelin basic protein -> ADP + phosphorylated myelin basic protein [Ichimura 2006, Nakagami 2006, Suarez-Rodriguez 2007]; MEKK1 is dispensable for MPK3 and MPK6 activation by flg22 [Ichimura 2006]; ATP + MPK4 -> ADP + phosphorylated MPK4 [Nakagami 2006]; ATP + WRKY53 -> ADP + phosphorylated WRKY53 (phosphorylation increases DNA-binding activity of WRKY53) [Miao 2007]; activity of MEKK1 may not be required for flg22-induced MPK4, MPK3 or MPK6 activation or for other macroscopic FLS2-mediated responses [Suarez-Rodriguez 2007]; Raf10 has autophosphorylation activity [Lee 2015]; Raf11 has autophosphorylation activity [Lee 2015]; MEKK2 interacts with MPK4 and is phosphorylated by MPK4 in vitro [Kong 2012]
Cofactors in Arabidopsis thaliana: ATP [Lee 2015, Kong 2012]
Metals and ions in Arabidopsis thaliana: Mg2+ (required) [Lee 2015]; Mg2+ (reuqired) [Kong 2012]
Activators (+) in Arabidopsis thaliana: H2O2 (activates, MEKK1 kinase activity and protein stability is regulated by H2O2 in a proteasome-dependent manner) [Nakagami 2006]
Inhibitors (-) in Arabidopsis thaliana: suppression of mekk1 phenotypes at high temperature [Ichimura 2006]; BAY 43-9006 [Lee 2015]; no inhibition of Raf10 by the MAP2K inhibitor U0126; no inhibition of Raf11 by the MAP2K inhibitor U0126 [Lee 2015]
Function in Arabidopsis thaliana: malfunction (the abscisic acid-insensitive mutant, ais143, located in the coding region of MAP3K gene Raf10, abolishes RAF10 expression in the mutant. ais143 exhibits reduced seed dormancy as well as reduced abscisic acid sensitivity. The phenotypes are complemented by the wild-type Raf10 gene, and the overexpression of Raf10 results in delayed seed germination and enhanced the abscisic acid sensitivity. Raf11 knockout and overexpression lines show that their phenotypes are similar to those of Raf10 knockout and overexpression lines. An ais143 raf11 double mutant exhibits stronger phenotypes than single mutants, indicating the functional redundancy between Raf10 and Raf11. Expression of many abscisic acid-associated genes, including the key regulatory genes ABI3 and ABI5, is altered in the Raf10 and Raf11 overexpressing lines. Reduced seed dormancy of ais143 and raf11, overview. Both germination and cotyledon greening of ais143 and ais143 raf11 plants are less sensitive to high salt compared to wild-type) [Lee 2015]; physiological function (mitogen-activated protein (MAP) kinase cascades are universal signaling modules in eukaryotes, which relay external or internal upstream signals to downstream targets. Arabidopsis thaliana putative MAP kinase kinase kinases Raf10 and Raf11 are positive regulators of seed dormancy and abscisic acid response) [Lee 2015]; physiological function (mitogen-activated protein (MAP) kinase cascades are universal signaling modules in eukaryotes, which relay external or internal upstream signals to downstream targets. Arabidopsis thaliana putative MAP kinase kinase kinases Raf10 and Raf11 are positive regulators of seed dormancy. Raf11 plays a redundant role in abscisic acid response) [Lee 2015]; malfunction (analysis of mekk1 sid2 and mkk1 mkk2 sid2 mutant plants reveals that the elevated salicylic acid levels contribute very little to the mutant phenotypes in mekk1 and mkk1 mkk2) [Kong 2012]; malfunction (mutations in MEKK2 encoding suppressor of mkk1 mkk2 1 (summ1) gene suppress the cell death and defense responses not only in mkk1 mkk2 but also in mekk1 and mpk4. Overexpression of SUMM1 activates cell death and defense responses that are dependent on the nucleotide binding-leucine-rich repeat protein SUMM2. Pathogen resistance in mutants mkk1 mkk2 is affected by the summ1 mutation, e.g. versus oomycete pathogen Hyaloperonospora arabidopsidis Noco2) [Kong 2012]; metabolism (a MAPK cascade is a signaling module usually consisting of a MAP kinase kinase kinase (MAPKKK), a MAP kinase kinase, and a MAPK. Activation of MAPKKKs by upstream signals results in sequential phosphorylation of their downstream MAPKKs and MAPKs. In Arabidopsis thaliana, the MEKK1-MKK1/MKK2-MPK4 mitogen-activated protein (MAP) kinase cascade represses cell death and immune responses. MEKK1, MKK1/MKK2, and MPK4 negatively regulate cell death and immunity. The MEKK1-MKK1/MKK2-MPK4 kinase cascade negatively regulates MEKK2 and activation of MEKK2 triggers SUMM2-mediated immune responses) [Kong 2012]
Function in Arabidopsis thaliana: metabolism (a MAPK cascade is a signaling module usually consisting of a MAP kinase kinase kinase (MAPKKK), a MAP kinase kinase, and a MAPK. Activation of MAPKKKs by upstream signals results in sequential phosphorylation of their downstream MAPKKs and MAPKs. The MEKK1-MKK1/MKK2-MPK4 kinase cascade negatively regulates MEKK2 and activation of MEKK2 triggers SUMM2-mediated immune responses. Mutants summ1-1 mkk1 mkk2 and summ1-2 mkk1 mkk2 exhibit wild type-like morphology) [Kong 2012]; physiological function (MEKK1 is involved in negative regulation of cell death and immunity) [Kong 2012]; physiological function (the autoimmunity phenotypes in mpk4, mekk1, and mkk1 mkk2 mutant plants are caused by activation of defense responses mediated by SUMM1) [Kong 2012]
Expression in Arabidopsis thaliana: up-regulated (Raf10 expression in seedlings is induced by ABA, salt, mannitol and cold treatment) [Lee 2015]; up-regulated (Raf11 expression in seedlings is induced by ABA, salt, mannitol and cold treatment) [Lee 2015]
Localisation in Arabidopsis thaliana: protoplast [Nakagami 2006, Miao 2007]; cytoplasm [Miao 2007]; nucleus (MEKK1/WRKY53 complexes are predominantly localized in the nucleus) [Miao 2007]
Source tissue in Arabidopsis thaliana: epidermis (gard cells of leaf and shoot epidermis) [Bergmann 2004]; guard cell [Bergmann 2004]; leaf [Bergmann 2004]; stomatal development and pattern is controlled by YODA [Bergmann 2004]; seedling [Bergmann 2004, Lee 2015, Kong 2012]; shoot [Bergmann 2004]; cotyledon (preferential expression of MEKK1 in the vasculature) [Ichimura 2006]; leaf (preferential expression of MEKK1 in the vasculature) [Ichimura 2006]; vascular tissue (predominant expression of MEKK1) [Ichimura 2006]; epidermal cell [Miao 2007]; leaf (MEKK1 binds to the promoter of the WRKY53 gene regulating the switch from a leaf age dependent to a plant age dependent expression) [Miao 2007]; embryo [Lee 2015]; flower [Lee 2015]; seedling (Raf11 promoter activity is observed in embryos and most of the seedling tissues, except emerging leaves and root tips, Raf11 expression patterns, overview) [Lee 2015]; silique (abscission zones) [Lee 2015]
Post-translational modification in Arabidopsis thaliana: phosphoprotein (MAP kinase kinase kinase MEKK2 interacts with MPK4 and is phosphorylated by MPK4 in vitro) [Kong 2012]
Variants in Arabidopsis thaliana: YODA null mutation leads to excess stomata, whereas constittive activation of YODA eliminated stomata [Bergmann 2004]; mekk1-1 and mekk1-2 mutants, exhibit dwarfism and lethality, and also showed early senescence in cotyledons, loss of MEKK1 results in tissue-specific cell death, tissue-specific H2O2 accumulation and constitutive defense responses. Little or no suppression of dwarfism in mekk1/edm1 or mekk1/rar1 double mutants compared with mekk1 when grown at 22°C, but dwarf phenotype is highly recovered in mekk1/rar1 at 26°C, whereas mekk1/edm1 plants are only slightly bigger than mekk1. In mekk1/sid2 mutants growth defect, cell death, H2O2 accumulation and callose deposition phenotypes are not suppressed at 22°C. However, similar to rar1, sid2 partially suppresses these mekk1 phenotypes at 26°C, although the suppression effect is not as strong as in rar1 [Ichimura 2006]; MEKK1-deficient plants, are misregulated in the expression of a number of genes involved in cellular redox control and accumulate reactive oxygen species. Homozygous mekk1 mutant plants exhibit a lethal phenotype when developing true leaves. Mutant plants stay dwarfed and never reach maturity to produce seeds. Mekk1 and mpk4 mutant plants show similarities with respect to both, phenotype and H2O2 accumulation [Nakagami 2006]; K361M (mutation of the kinase domain of MEKK1 reduces the relative expression of the WRKY53 promoter driven GUS gene from 200% in the presence of intact MEKK1 to 132% in the presence of the mutated form) [Miao 2007]; K361M (kinase-inactive MEKK1, rescues the mekk1 dwarf penotype. Elevated temperature dramatically improves the growth of mekk1 plants. K361M plants are fully fertile and grow with a morphology closely resembling wild-type plants. When treated with pathogenic bacteria, K361M plants are slightly more susceptible to an avirulent strain of Pseudomonas syringae and show a delayed hypersensitive response) [Suarez-Rodriguez 2007]; mekk1 knockout mutants, display a severe dwarf phenotype, constitutive callose deposition, and constitutive expression of pathogen response genes. The dwarf phenotype is largely rescued by introduction into mekk1 knockout plants of either mutant K361M or a nahG transgene that degrades salicylic acid [Suarez-Rodriguez 2007]; identification of a Raf11 knockout mutant, raf11 (SALK_047070), the T-DNA is located in the ninth exon of the Raf11 gene, and Raf11 expression is abolished completely. Contruction of a Raf10 and Raf11 double knockout mutant line, ais143 raf11, by crossing ais143 with raf11, phenotypes, overview [Lee 2015]
Variants in Arabidopsis thaliana: isolation of the abscisic acid-insensitive mutant, ais143, by activation tagging screen. The T-DNA is located in one of the exons (8/13) of the coding region of putative mitogen-activated protein (MAP) kinase kinase kinase (MAP3K) gene, Raf10, thereby abolishing its expression in the mutant. ais143 exhibits reduced seed dormancy as well as reduced abscisic acid sensitivity. The phenotypes are complemented by the wild-type Raf10 gene, and the overexpression of Raf10 results in delayed seed germination and enhanced the abscisic acid sensitivity [Lee 2015]; generation of summ1 mutants and of summ1-1 mkk1 mkk2 and summ1-2 mkk1 mkk2 triple mutants. To map the summ1-1 mutation, summ1-1 mkk1 mkk2 (in the Columbia background) is crossed with Landsberg erecta (Ler). F2 plants homozygous for mkk1 mkk2 are selected forlinkage analysis. Crude mapping using 48 such plants reveals that summ1-1 is flanked by markers T13D4 and T15F16 on chromosome 4. Constitutive expression of defense marker genes PR1 and PR2 is completely suppressed in the summ1-1 mkk1 mkk2 and summ1-2 mkk1 mkk2 triple mutants. Suppression of mkk1 mkk2 mutant phenotypes by summ1-1 and summ1-2, overview. Mutants summ1-1 mkk1 mkk2 and summ1-2 mkk1 mkk2 exhibit wild type-like morphology [Kong 2012]; P740L (mutation in MEKK2) [Kong 2012]
Temperature range in Arabidopsis thaliana: 22-28 °C [Ichimura 2006]
Storage in Arabidopsis thaliana: -80°C [Suarez-Rodriguez 2007]
Cloning in Arabidopsis thaliana: gene YDA, transcriptome analysis of seedlings with wild-type and altered YODA activity, overview [Bergmann 2004]; expression of Myc-tagged MEKK1 under the 35 S cauliflower mosaic virus promoter in Arabidopsis protoplasts [Nakagami 2006]; full-length cDNA inserted into pGBKT7 vector to generate a MEKK1-GBD fusion construct, introduced into yeast strain Y187 containing the LacZ gene under the control of the GAL1 promoter, full-length MEKK1 fragments subcloned into the pQE30 expression vector to create pQE-MEKK1 encoding the 6 x His-tagged protein and expressed in Escherichia coli, full-length MEKK1 cDNA fragment with a HA-tag cloned into the pGFPc155c vector encoding the C-terminal part of the GFP protein and transformed to Agrobacterium tumefaciens strain GV3101/pMP90 and injected to Arabidopsis leaves [Miao 2007]; MEKK1 and mutant K361M constructs introduced into Arabidopsis plants via Agrobacterium transformation [Suarez-Rodriguez 2007]
Application in Arabidopsis thaliana: MEKK1 negatively regulates temperature-sensitive and tissue-specific cell death and H2O2 accumulation that are partly dependent on both RAR1, a key component in resistance protein function, and SID2, an isochorismate synthase required for salicylic acid production upon pathogen infection [Ichimura 2006]; MEKK1 regulates multiple processes during vegetative development, accumulation of reactive oxygen species and redox homeostasis [Nakagami 2006]; MEKK1 has a dual function, it can bind to the promoter of WRKY53 and it can interact with the WRKY53 on the protein level and can phosphorylate WRKY53 in vitro thereby increasing its DNA-binding activity. MEKK1 may be able to take a very direct short cut in MAPK signalling by directly phosphorylating a transcription factor [Miao 2007]; may play a structural role in signaling, independent of its protein kinase activity, MEKK1 kinase activity may not be required to activate FLS2-mediated defense responses in Arabidopsis. MEKK1 acts upstream of MPK4 as a negative regulator of pathogen response pathways, a function that may not require MEKK1's full kinase activity [Suarez-Rodriguez 2007]
Names used in Arabidopsis thaliana: MAPKK kinase [Bergmann 2004]; MAPKKK [Bergmann 2004, Nakagami 2006]; YODA [Bergmann 2004]; MEKK1 [Ichimura 2006, Nakagami 2006, Miao 2007, Suarez-Rodriguez 2007, Kong 2012]; mitogen-activated protein kinase kinase kinase [Nakagami 2006, Suarez-Rodriguez 2007]; mitogen activated protein kinase kinase kinase [Miao 2007]; MAP kinase kinase kinase [Lee 2015]; MAP3K [Lee 2015]; Raf10 [Lee 2015]; Raf11 [Lee 2015]; At4g08480 [Kong 2012]; At4g08500 [Kong 2012]; MAP kinase kinase kinase 1 [Kong 2012]; MAP kinase kinase kinase 2 [Kong 2012]; MEKK2 [Kong 2012]; summ1 (gene name, includes MEKK2) [Kong 2012]; suppressor of mkk1 mkk2 1 (includes MEKK2) [Kong 2012]

Protein in Saccharomyces cerevisiae: STE11 (P23561) [Cairns 1992, Rhodes 1990]; SSK2 (P53599) [Maeda 1995]; studied in [Zhu 2000, Kwan 2006, Bettinger 2007, Horie 2008]
Natural substrates and products in Saccharomyces cerevisiae: ATP + protein -> ADP + phosphoprotein (enzyme is involved in the response of haploid yeast cells to peptide mating pheromones) [Cairns 1992]; ATP + protein -> ADP + phosphoprotein (the enzyme is required for cell-type-specific transcription and signal transduction) [Rhodes 1990]; ATP + a protein -> ADP + a phosphoprotein [Zhu 2000]; Ste11 is involved in MAPK pathway signal transduction governing mating, osmoregulation, and nitrogen starvation by direct interaction with the sterile alpha motif domains, SAM, of Ste50 and Ste11 [Kwan 2006]; activator of the Pbs2 MAPKK in the SLN1 branch of the Hog1 MAPK cascade, involved in osmoregulation [Horie 2008]
Substrates and products in Saccharomyces cerevisiae: ATP + Mek1 -> ADP + phospho-Mek1 [Zhu 2000]; Ste50 binds the MAPKKK Ste11 through a head-to-tail sterile interaction via both alpha motif SAM domains, NMR binding study, very tight and stable binding between the two mutants Ste50 L69R and Ste11 L72R, overview [Kwan 2006]; ATP + Pbs2p -> ADP + phosphorylated Pbs2p [Bettinger 2007]
Cofactors in Saccharomyces cerevisiae: ATP [Zhu 2000, Kwan 2006]
Metals and ions in Saccharomyces cerevisiae: Mg2+ [Zhu 2000]
Activators (+) in Saccharomyces cerevisiae: Ste50 (Ste50 binding of the MAPKKK Ste11 through a head-to-tail sterile interaction via both alpha motif SAM domains is required for Ste11 activity and cell viability, NMR binding study, very tight and stable binding between the two mutants Ste50 L69R and Ste11 L72R, molecular modeling, overview) [Kwan 2006]; Ssk1p binds and activates the MEKK kinases Ssk2p and Ssk22p, de-phosphorylated Ssk1p binds to the N-terminal auto-inhibitory domain of Ssk2p and Ssk22p, activating their auto-phosphorylation on a conserved threonine residue [Bettinger 2007]; osomolarity two-component system protein SSK1 (non-phosphorylated dimer, binding of Ssk1 seems to be necessary for Ssk2 activation) [Horie 2008]
Inhibitors (-) in Saccharomyces cerevisiae: inhibitory function within the N-terminal domain [Bettinger 2007]
KM in Saccharomyces cerevisiae: kinetics of binding between wild-type and mutant Ste11 and wild-type and mutant Ste50, overview [Kwan 2006]
Specific activity in Saccharomyces cerevisiae: large scale activity assay with recombinant enzyme in a protein chip consisting of a microwell array with protein covalently attached to the wells via a 3-glycidoxypropyltrimethoxysilane crosslinker, overview [Zhu 2000]
Post-translational modification in Saccharomyces cerevisiae: phosphoprotein (the enzyme performs autophosphorylation) [Zhu 2000]
Variants in Saccharomyces cerevisiae: A62D (site-directed mutagenesis, no binding of Ste50) [Kwan 2006]; I59R (site-directed mutagenesis, no binding of Ste50) [Kwan 2006]; L72R (site-directed mutagenesis, highly increased tight binding of Ste50 wild-type compared to the Ste11 wild-type enzyme) [Kwan 2006]; inhibition of heterodimeric association of Ste11 and Ste50 in yeast strains leads to defects in mating and activation of high-osmolarity growth pathways [Kwan 2006]; Y54R (site-directed mutagenesis, no binding of Ste50) [Kwan 2006]; ssk2delta/ssk22delta/ste11delta strain, complementation of the osmo-sensitive phenotype, deletion of the LD domain of Ssk2p results in a serious localization defect when yeast cells are exposed to osmotic stress as well as an inability to facilitate the actin specific functions of Ssk2p [Bettinger 2007]; DELTA321-340 (practically identical to the wild type) [Horie 2008]; DELTA341-360 (practically identical to the wild type) [Horie 2008]; DELTA361-380 (practically identical to the wild type) [Horie 2008]; DELTA381-400 (defective in osmotic induction of the 8xCRE-lacZ reporter, mutant is osmosensitive) [Horie 2008]; DELTA401-420 (defective in osmotic induction of the 8xCRE-lacZ reporter, mutant is osmosensitive) [Horie 2008]; DELTA421-440 (defective in osmotic induction of the 8xCRE-lacZ reporter, mutant is osmosensitive) [Horie 2008]
Subunits in Saccharomyces cerevisiae: structural analysis of the sterile alpha motif, SAM, domain of Ste11 MAPKKK and of Ste50 effector, several hydrophobic secondary structures and amino acids are required for effective binding, overview [Kwan 2006]
Cloning in Saccharomyces cerevisiae: isolation and characterization [Cairns 1992]; phylogenetic tree of kinases derived from the kinase core sequence, overview, overexpression as GST-fusion protein under control of the galactose-inducible GAL1 promotor in Escherichia coli, determination of 5'-end sequences [Zhu 2000]; overexpression of His6- and GST-tagged wild-type and mutants enzymes in Escherichia coli [Kwan 2006]
Purification in Saccharomyces cerevisiae: recombinant His6- and GST-tagged wild-type and mutants enzymes from Escherichia coli by affinity chromatography and gel filtration, the tags are cleaved off [Kwan 2006]
Application in Saccharomyces cerevisiae: analysis (development of a protein chip consisting of a silicone elastomer microwell array with recombinant enzyme covalently attached to the wells via a 3-glycidoxypropyltrimethoxysilane crosslinker for large scale activity assay, overview) [Zhu 2000]; Ssk2p is one of the three MEKK kinases in the HOG pathway, the other two being Ste11p and Ssk22p, Ssk2p is homologous to MEKK4, monitors the integrity of the actin cytoskeleton and regulates its recovery from osmotic stress [Bettinger 2007]
Names used in Saccharomyces cerevisiae: serine/threonine-protein kinase STE11 [Cairns 1992, Rhodes 1990]; MAP kinase kinase kinase SSK2 [Maeda 1995]; Mek kinase [Zhu 2000]; MAPKKK [Kwan 2006, Bettinger 2007, Horie 2008]; Ste11 [Kwan 2006]; MAP kinase kinase kinase [Bettinger 2007]; Ssk22p [Bettinger 2007]; Ssk2p [Bettinger 2007]; Ste11p [Bettinger 2007]; Ssk2 [Horie 2008]; SSk2 MAPK kinase kinase [Horie 2008]

Protein in Brassica napus: A0A0U1XFB1, A0A0U1XFE3 (A0A0U1XFB1: gene MAPKKK4.2; A0A0U1XFE3: gene MAPKKK4.1) [Li 2015]; MAPKKK19.1 (V9LY75), MAPKKK18.1 (V9LYK6) (double haploid DH12075, diverse MAPKKK genes; MAPKKK19.1 (V9LY75): gene MAPKKK19.1; double haploid DH12075; MAPKKK18.1 (V9LYK6): gene MAPKKK18.1; double haploid DH12075) [Sun 2014]
Natural substrates and products in Brassica napus: ATP + MKK3 -> ADP + phosphorylated MKK3 (substrate Brassica napus MAPK kinase 3) [Li 2015]; ATP + MKK6 -> ADP + phosphorylated MKK6 (substrate Brassica napus MAPK kinase 6) [Li 2015]; ATP + a protein -> ADP + a phosphoprotein [Sun 2014]
Substrates and products in Brassica napus: identification and validation of BnaMAPKKK and BnaMKK interactions. BnaMKK1 and BnaMKK4 do not interact with any of the 28 BnaMAPKKK proteins assayed. Six BnaMAPKKKs, BnaMAPKKK17, -18, and -20, BnaZIK3 and -4, and BnaRaf35 interact with BnaMKK3. Six BnaMAPKKKs, BnaMAPKKK17, -19, -20, BnaZIK2, -9, and BnaRaf28, interact with BnaMKK9. Three BnaMAPKKKs, BnaZIK2, -9, and BnaRaf28, interact with BnaMKK5, and five BnaMAPKKKs, BnaMAPKKK17, -19, -20, BnaZIK2, and BnaRaf28 interact with BnaMKK8. As regards BnaMKK2 and -6, only BnaRaf28 interact with both of them [Sun 2014]; identification and validation of BnaMAPKKK and BnaMKK interactions. No interactions with BnaMKK1, BnaMKK2, BnaMKK4, BnaMKK5, BnaMKK6, BnaMKK8, and BnaMKK9. BnaMAPKKK18 interacts with MKK3 [Sun 2014]; identification and validation of BnaMAPKKK and BnaMKK interactions. No interactions with BnaMKK1-BnaMKK6. BnaMAPKKK19 interacts with BnaMKK8 and with BnaMKK9 wild-type and mutants S193D/S199E and K74R. BnaMKK9S193D/S199E is constitutively active while the K74R mutant is constitutively inactive [Sun 2014]
Cofactors in Brassica napus: ATP [Li 2015, Sun 2014]
Metals and ions in Brassica napus: Mg2+ (required) [Li 2015, Sun 2014]
Function in Brassica napus: metabolism (MAPKK kinase family enzymes play important roles in plant growth, development and immune responses. The two downstream kinases MKK3 and MKK6 act in the BnaMAPKKK4 signaling pathway) [Li 2015]; physiological function (expression of MAPKKK4 elicits reactive oxgen species, ROS, i.e. H2O2 accumulation and cell death. Upregulation of enzyme MAPKKK4 leads to increased expression of ROS accumulation, cell death, and defense response related genes) [Li 2015]; evolution (gene BnaMAPKKK18 belongs to the MEKK subfamily of the MAPKKK family, phylogenetic and domain analysis of MAPKKK genes in Brassica napus and compaarison to MAPKKK enzymes from Arabidopsis thaliana and Oryza sativa, overview) [Sun 2014]; evolution (gene BnaMAPKKK19 belongs to the MEKK subfamily of the MAPKKK family, phylogenetic and domain analysis of MAPKKK genes in Brassica napus and compaarison to MAPKKK enzymes from Arabidopsis thaliana and Oryza sativa, overview) [Sun 2014]; evolution (subfamilyiesof the MAPKKK family, phylogenetic and domain analysis of MAPKKK genes in Brassica napus and compaarison to MAPKKK enzymes from Arabidopsis thaliana and Oryza sativa, overview) [Sun 2014]; metabolism (mitogen-activated protein kinase (MAPK) signalling cascades, consisting of three types of reversibly phosphorylated kinases (MAPKKK, MAPKK, and MAPK), are involved in important processes including plant immunity and hormone responses. The MAPKKKs comprise the largest family in the MAPK cascades) [Sun 2014]; physiological function (BnaMAPKKK plays a role in the cross-talk of multiple stresses, including both abiotic and biotic stresses, overview. BnaMAPKKK18 elicits hypersensitive response (HR)-like cell death when transiently expressed in Nicotiana benthamiana leaves) [Sun 2014]; physiological function (BnaMAPKKK plays a role in the cross-talk of multiple stresses, including both abiotic and biotic stresses, overview. BnaMAPKKK19 elicits hypersensitive response (HR)-like cell death when transiently expressed in Nicotiana benthamiana leaves. Gene BnaMAPKKK19 probably mediates cell death through MAPK kinase BnaMKK9.) [Sun 2014]; physiological function (MAPKKK functions in biotic and abiotic stress responses in Brassica napus, overview) [Sun 2014]
Expression in Brassica napus: down-regulated (1-aminocyclopropane-1-carboxylic acid decreases the expression of BnaMAPKKK18) [Sun 2014]; down-regulated (jasmonic acid downregulates BnaZIK3, BnaZIK4, BnaRaf36, and BnaRaf39. 1-Aminocyclopropane-1-carboxylic acid represses BnaMAPKKK18, BnaZIK3, and BnaRaf36. Salicylic acid represses BnaZIK2, BnaRaf34, and BnaRaf36. Methyl viologen treatment downregulates the expression of BnaMAPKKK17, BnaRaf34, and BnaRaf36, while abscisic acid represses BnaZIK3 expression but exerts no effect on the transcription of the other genes. Salinity downregulates BnaMAPKKK20, BnaZIK3, BnaZIK8, and BnaRaf17, as well as BnaRaf29 and BnaRaf34. Expression of BnaZIK2, -3, -4, and BanRaf17 is decreased by heat treatment. Moderate cold stress at 4°C decreased the transcript abundance of BnaMAPKKK17, ZIK2, -3, -4, and BanRaf39. Challenge by the fungal pathogen Sclerotinia sclerotiorum represses the expression of BnaRaf28, -29, -30, and -36) [Sun 2014]; up-regulated (challenge by the fungal pathogen Sclerotinia sclerotiorum and heat stress at 37°C induces the expression of BnaMAPKKK19) [Sun 2014]; up-regulated (jasmonic acid induces BnaRaf30. 1-Aminocyclopropane-1-carboxylic acid induces BnaZIK8 and BnaRaf29. Salicylic acid significantly induces BnaMAPKKK18 and BnaRaf28. Salinity induces BnaMAPKKK20 and BnaRaf36. Heat treatment at 37°C induces BnaMAPKKK18, -19, and BnaRaf35 Moderate cold stress at 4°C increases the transcript abundance of BnaMAPKKK20 and BnaRaf29. Challenge by the fungal pathogen Sclerotinia sclerotiorum significantly induces BnaMAPKKK19, ZIK4, Raf34, -35, and -39. Oxalic acid slightly induces BnaMAPKKK20) [Sun 2014]; up-regulated (salicylic acid and heat stress at 37°C induces the expression of BnaMAPKKK18) [Sun 2014]
Localisation in Brassica napus: chloroplast [Sun 2014]; cytoplasm [Sun 2014]; subcellular distribution of MAPKKK proteins, overview [Sun 2014]; nucleus [Sun 2014]
Source tissue in Brassica napus: seedling [Sun 2014]
Variants in Brassica napus: K32G (site-directed mutagenesis) [Sun 2014]; K37G (site-directed mutagenesis) [Sun 2014]
pI in Brassica napus: 4.74-9.42 (diverse MAPKKK enzymes, equence calculations, overview) [Sun 2014]; 5.02 (sequence calculation) [Sun 2014]; 5.03 (sequence calculation) [Sun 2014]
Cloning in Brassica napus: gene MAPKKK4.1, DNA and amino acid sequence determination and analysis, sequence comparison, phylogenetic tree, quantitative RT-PCR expression analysis, recombinant expression in transgenic Nicotiana benthamiana leaves under the driving of CaMV35S promoter, recombinant coexpression with substrate proteins MKK3 and MKK6 in Saccharomyces cerevisiae strain AH109 cells [Li 2015]; gene MAPKKK4.2, DNA and amino acid sequence determination and analysis, sequence comparison, phylogenetic tree, quantitative RT-PCR expression analysis, recombinant expression in transgenic Nicotiana benthamiana leaves under the driving of CaMV35S promoter, recombinant coexpression with substrate proteins MKK3 and MKK6 in Saccharomyces cerevisiae strain AH109 cells [Li 2015]; screening for MAPKKK genes and cloning of 28 genes, DNA and amino acid sequence determination and analysis, phylogenetic analysis, clonig of 28 genes comprising four MAPKKKs, seven ZIKs, and 17 Raf genes, overview [Sun 2014]; screening for MAPKKK genes and cloning of 28 genes, DNA and amino acid sequence determination and analysis, phylogenetic analysis, quantitative real-time reverse transcription-PCR expression analysis, transient recombinant expression of gene BnaMAPKKK18.1 as YFP- or GFP-tagged protein in Nicotiana benthamiana leaves via transfection method using Agrobacterium tumefaciens strain GV3101 [Sun 2014]; screening for MAPKKK genes and cloning of 28 genes, DNA and amino acid sequence determination and analysis, phylogenetic analysis, quantitative real-time reverse transcription-PCR expression analysis, transient recombinant expression of gene BnaMAPKKK19.1 as YFP- or GFPtagged protein in Nicotiana benthamiana leaves via transfection method using Agrobacterium tumefaciens strain GV3101 [Sun 2014]
Names used in Brassica napus: BnaMAPKKK4.2 [Li 2015]; MAPKKK4 [Li 2015]; mitogen-activated protein kinase kinase kinase 4 [Li 2015]; BnaM3K18 [Sun 2014]; BnaM3K19 [Sun 2014]; BnaMAPKKK [Sun 2014]; BnaMAPKKK18.1 [Sun 2014]; BnaMAPKKK19.1 [Sun 2014]; MAPKKK [Sun 2014]

References:
[Cairns 1992] Cairns, B.R.; Ramer, S.W.; Kornberg, R.D. Order of action of components in the yeast pheromone response pathway revealed with a dominant allele of the STE11 kinase and the multiple phosphorylation of the STE7 kinase (1992), Genes Dev., 6, 1305-1318.
[Maeda 1995] Maeda, T.; Takekawa, M.; Saito, H. Activation of yeast PBS2 MAPKK by MAPKKKs or by binding of an SH3-containing osmosensor (1995), Science, 269, 554-558.
[Rhodes 1990] Rhodes, N.; Connell, L.; Errede, B. STE11 is a protein kinase required for cell-type-specific transcription and signal transduction in yeast (1990), Genes Dev., 4, 1862-1874.
[Zhu 2000] Zhu, H.; Klemic, J.F.; Chang, S.; Bertone, P.; Casamayor, A.; Klemic, K.G.; Smith, D.; Gerstein, M.; Reed, M.A.; Snyder, M. Analysis of yeast protein kinases using protein chips (2000), Nat. Genet., 26, 283-289.
[Kwan 2006] Kwan, J.J.; Warner, N.; Maini, J.; Chan Tung, K.W.; Zakaria, H.; Pawson, T.; Donaldson, L.W. Saccharomyces cerevisiae Ste50 binds the MAPKKK Ste11 through a head-to-tail SAM domain interaction (2006), J. Mol. Biol., 356, 142-154.
[Bergmann 2004] Bergmann, D.C.; Lukowitz, W.; Somerville, C.R. Stomatal development and pattern controlled by a MAPKK kinase (2004), Science, 304, 1494-1497.
[Ichimura 2006] Ichimura, K.; Casais, C.; Peck, S.C.; Shinozaki, K.; Shirasu, K. MEKK1 is required for MPK4 activation and regulates tissue-specific and temperature-dependent cell death in Arabidopsis (2006), J. Biol. Chem., 281, 36969-36976.
[Nakagami 2006] Nakagami, H.; Soukupova, H.; Schikora, A.; Zarsky, V.; Hirt, H. A Mitogen-activated protein kinase kinase kinase mediates reactive oxygen species homeostasis in Arabidopsis (2006), J. Biol. Chem., 281, 38697-38704.
[Bettinger 2007] Bettinger, B.T.; Amberg, D.C. The MEK kinases MEKK4/Ssk2p facilitate complexity in the stress signaling responses of diverse systems (2007), J. Cell. Biochem., 101, 34-43.
[Miao 2007] Miao, Y.; Laun, T.M.; Smykowski, A.; Zentgraf, U. Arabidopsis MEKK1 can take a short cut: it can directly interact with senescence-related WRKY53 transcription factor on the protein level and can bind to its promoter (2007), Plant Mol. Biol., 65, 63-76.
[Suarez-Rodriguez 2007] Suarez-Rodriguez, M.C.; Adams-Phillips, L.; Liu, Y.; Wang, H.; Su, S.H.; Jester, P.J.; Zhang, S.; Bent, A.F.; Krysan, P.J. MEKK1 is required for flg22-induced MPK4 activation in Arabidopsis plants (2007), Plant Physiol., 143, 661-669.
[Horie 2008] Horie, T.; Tatebayashi, K.; Yamada, R.; Saito, H. Phosphorylated Ssk1 prevents unphosphorylated Ssk1 from activating the Ssk2 mitogen-activated protein kinase kinase kinase in the yeast high-osmolarity glycerol osmoregulatory pathway (2008), Mol. Cell. Biol., 28, 5172-5183.
[Li 2015] Li, L.; Ye, C.; Zhao, R.; Li, X.; Liu, W.Z.; Wu, F.; Yan, J.; Jiang, Y.Q.; Yang, B. Mitogen-activated protein kinase kinase kinase (MAPKKK) 4 from rapeseed (Brassica napus L.) is a novel member inducing ROS accumulation and cell death (2015), Biochem. Biophys. Res. Commun., 467, 792-797.
[Sun 2014] Sun, Y.; Wang, C.; Yang, B.; Wu, F.; Hao, X.; Liang, W.; Niu, F.; Yan, J.; Zhang, H.; Wang, B.; Deyholos, M.K.; Jiang, Y.Q. Identification and functional analysis of mitogen-activated protein kinase kinase kinase (MAPKKK) genes in canola (Brassica napus L.) (2014), J. Exp. Bot., 65, 2171-2188.
[Lee 2015] Lee, S.J.; Lee, M.H.; Kim, J.I.; Kim, S.Y. Arabidopsis putative MAP kinase kinase kinases Raf10 and Raf11 are positive regulators of seed dormancy and ABA response (2015), Plant Cell Physiol., 56, 84-97.
[Kong 2012] Kong, Q.; Qu, N.; Gao, M.; Zhang, Z.; Ding, X.; Yang, F.; Li, Y.; Dong, O.X.; Chen, S.; Li, X.; Zhang, Y. The MEKK1-MKK1/MKK2-MPK4 kinase cascade negatively regulates immunity mediated by a mitogen-activated protein kinase kinase kinase in Arabidopsis (2012), Plant Cell, 24, 2225-2236.